Organism: Homo sapiens
Source: DIANA-TarBase

Experimentally supported targets (6):
GPSM3, ARMH3, ZFP36L1, MCRIP2, PAQR3, PDCD4

microRNA: hsa-miR-664b-5p
